Body dysmorphic disorder
KEGG disease H01447
Category: Mental and behavioural disorder

Body dysmorphic disorder (BDD) is a psychiatric disorder in which individuals are preoccupied with imagined defects in their appearance, which are not noticeable or appear slight to others. It is characterized by time-consuming behaviors such as mirror gazing, comparing one's appearance with the appearance of others, excessive camouflaging to hide the defect, and seeking reassurance. Patients experience significant distress, disability, and functional impairment, often accompanied by depression and suicidality. There is some clinical and pathologic overlap between obsessive-compulsive disorder (OCD) and BDD such as obsessive thoughts and the performance of ritual behavior. Patients with BDD respond to treatment with serotonergic agents such as clomipramine or selective serotonin reuptake inhibitors (SSRIs), which suggests a dysfunction of central serotonergic neurotransmission as a possible etiological factor. A recent study suggests that cognitive-behavior therapy (CBT) was more effective than treatment with medications.

Classification:
Human diseases in ICD-11 classification > 06 Mental, behavioural or neurodevelopmental disorders > Obsessive-compulsive or related disorders > 6B21  Body dysmorphic disorder

Comment:
In the fifth edition of Diagnostic and Statistical Manual of Mental Disorders (DSM-5), body dysmorphic disorder (BDD) has been subsumed into the obsessive-compulsive disorders and related disorders (OCDRD) category.

Cross-references:
ICD-11: 6B21
MeSH: D057215

References:
Frias A et al. Comorbidity between obsessive-compulsive disorder and body dysmorphic disorder: prevalence, explanatory theories, and clinical characterization. Neuropsychiatr Dis Treat 11:2233-44 (2015) doi:10.2147/NDT.S67636
Pavan C et al. Psychopathologic aspects of body dysmorphic disorder: a literature review. Aesthetic Plast Surg 32:473-84 (2008) doi:10.1007/s00266-008-9113-2
Li W et al. Body Dysmorphic Disorder: Neurobiological Features and an Updated Model. Z Klin Psychol Psychother (Gott) 42:184-191 (2013) doi:10.1026/1616-3443/a000213
Phillips KA et al. A randomized placebo-controlled trial of fluoxetine in body dysmorphic disorder. Arch Gen Psychiatry 59:381-8 (2002) PMID:11926939 [Drug]
Hofmann SG et al. The Efficacy of Cognitive Behavioral Therapy: A Review of Meta-analyses. Cognit Ther Res 36:427-440 (2012) doi:10.1007/s10608-012-9476-1
